Organism: Mus musculus
Source: miRTarBase
Content: experimentally tested microRNA to target interactions; genes are those of the organism named

Weak evidence from HITS-CLIP聽, PMID 24038734 (1):
- Mill2 (MHC I like leukocyte 2)

microRNA: hsa-miR-4675
